Curated chemical-gene interactions, Comparative Toxicogenomics Database
Organism: Oryctolagus cuniculus

The compound results in decreased expression of mRNA:
- CCL2, ICAM1, VCAM1 (PMID 20167660)

The compound results in increased expression of mRNA:
- NR1H3, PPARG (PMID 17395297)

The compound results in decreased expression of protein:
- MPO (PMID 20167660)

Interactions in context:
- the compound inhibits the reaction [Cholesterol results in decreased expression of ADIPOQ protein] (PMID 17611329)
- the compound inhibits the reaction [TNF protein results in increased expression of CCL2 mRNA] (PMID 20167660)
- the compound inhibits the reaction [Cholesterol results in decreased expression of CD36 mRNA] (PMID 18402819)
- the compound inhibits the reaction [TNF protein results in increased expression of ICAM1 mRNA] (PMID 20167660)
- the compound inhibits the reaction [Cholesterol results in increased expression of LEP mRNA] (PMID 18402819)
- the compound inhibits the reaction [Cholesterol results in increased expression of LEP protein] (PMID 18402819)
- the compound inhibits the reaction [Cholesterol, Dietary results in decreased expression of NR1H3 mRNA] (PMID 17395297)
- the compound inhibits the reaction [[Cholesterol, Dietary results in decreased expression of NR1H3 mRNA] which results in decreased export of Cholesterol] (PMID 17395297)
- the compound inhibits the reaction [Cholesterol results in decreased expression of NR1H3 mRNA] (PMID 17963637)
- the compound inhibits the reaction [[Cholesterol results in decreased expression of NR1H3 mRNA] which results in decreased export of Cholesterol] (PMID 17963637)
- [the compound results in increased expression of NR1H3 mRNA] which results in increased export of Cholesterol (PMID 17395297, 17963637)
- the compound inhibits the reaction [Cholesterol results in decreased expression of PPARG mRNA] (PMID 18402819)
- [the compound results in increased expression of PPARG mRNA] which results in increased export of Cholesterol (PMID 17395297, 17963637)
- the compound inhibits the reaction [TNF protein results in increased expression of VCAM1 mRNA] (PMID 20167660)

Compound: Niacin (MeSH D009525)
